Cyanuric Acid: biotransformation pathway (enviPath, EAWAG-BBD)

Cyanuric acid is widely used in swimming pools and is generated as a metabolic intermediate during the bacterial metabolism of s-triazine pesticides ([http://www.ncbi.nlm.nih.gov/pubmed/10427042|Karnes, 1999]). It is further metabolized by bacteria and fungi via hydrolytic enzymes that ultimately release the nitrogen as ammonia. For twenty-five years, it was thought that cyanuric acid metabolism proceeded through urea as an intermediate. More recent studies ([http://www.ncbi.nlm.nih.gov/pubmed/16085834|Cheng et al., 2005]) have shown that urea is derived from spontaneous decarboxylation of allophanate during purification of metabolites. Thus, cyanuric acid metabolism to 3 mol of ammonia is now shown to proceed exclusively via biuret and allophanate.